Reaction: 8 FADH2 (MNXM1105762) [side 1] + 8 (9Z)-octadecenoyl-CoA (MNXM1364155) [side 2] = 8 FAD (MNXM1364149) [side 1] + 9 R group 4 Coenzyme A homo sapiens (MNXM4799) [side 2]
Not balanced or not checked. Transport between compartments.
Compounds:
- FADH2 (MNXM1105762; chebi:58307), C27H33N9O15P2, charge -2, SMILES CC1=CC2=C(C=C1C)N(C[C@H](O)[C@H](O)[C@H](O)COP(=O)([O-])OP(=O)([O-])OC[C@H]1O[C@@H](N3C=NC4=C3N=CN=C4N)[C@H](O)[C@@H]1O)C1=C(N2)C(=O)NC(=O)N1
- (9Z)-octadecenoyl-CoA (MNXM1364155; chebi:57387), C39H64N7O17P3S, charge -4, SMILES CCCCCCCC/C=C\CCCCCCCC(=O)SCCNC(=O)CCNC(=O)[C@H](O)C(C)(C)COP(=O)([O-])OP(=O)([O-])OC[C@H]1O[C@@H](N2C=NC3=C2N=CN=C3N)[C@H](O)[C@@H]1OP(=O)([O-])[O-]
- FAD (MNXM1364149; chebi:57692), C27H33N9O15P2, charge 0, SMILES CC1=CC2=C(C=C1C)N(C[C@H](O)[C@H](O)[C@H](O)COP(=O)(O)OP(=O)(O)OC[C@H]1O[C@@H](N3C=NC4=C3N=CN=C4N)[C@H](O)[C@@H]1O)C1=NC(=O)NC(=O)C1=N2
- R group 4 Coenzyme A homo sapiens (MNXM4799; biggM:R4coa_hs)

The same reaction in each source database:
- BiGG: Flavin adenine dinucleotide oxidized [mitochondrion] + 1.125 R group 4 Coenzyme A homo sapiens [cytosol] = Octadecenoyl-CoA (n-C18:1CoA) [cytosol] + Flavin adenine dinucleotide reduced [mitochondrion]

Names: R group artificial flux

Source identifiers: BiGG ARTFR42
MetaNetX MNXR142653
